PP-Dol(-a1)GlcNAc(4-b1)GlcNAc(4-b1)Man[(6-a1)Man](3-a1)Man (cpd30298) in ModelSEED biochemistry

Formed in:
- GDP-mannose + PP-Dol(-a1)GlcNAc(4-b1)GlcNAc(4-b1)Man(3-a1)Man <=> GDP + H+ + PP-Dol(-a1)GlcNAc(4-b1)GlcNAc(4-b1)Man[(6-a1)Man](3-a1)Man (rxn35298)
Consumed in:
- GDP-mannose + PP-Dol(-a1)GlcNAc(4-b1)GlcNAc(4-b1)Man[(6-a1)Man](3-a1)Man <=> GDP + H+ + PP-Dol(-a1)GlcNAc(4-b1)GlcNAc(4-b1)Man[(6-a1)Man](3-a1)Man(2-a1)Man (rxn35293)